S-adenosylmethioninamine biosynthesis in Geobacillus sp. (strain WCH70)

Class: Amine and polyamine biosynthesis

Sub-pathway: S-adenosylmethioninamine from S-adenosyl-L-methionine
Step 1 of 1: S-adenosylmethionine decarboxylase proenzyme, gene speH (GWCH70_2668), UniProt C5D646, EC 4.1.1.50
  S-adenosyl-L-methionine + H(+) = S-adenosyl 3-(methylsulfanyl)propylamine + CO2 [RHEA:15981]
  Cofactors: pyruvate
  Evidence for the pathway: by sequence model
